Relations of Homo sapiens PLSCR1 in PhosphoSitePlus, through Pathway Commons

PLSCR1 has its phosphorylation controlled by ABL1 [PMID 11390389, 12871937, 32292520]; SRC [PMID 11390389, 12871937, 32292520].